Pathway: protein pupylation
Organism: Mycobacterium tuberculosis (strain CDC 1551 / Oshkosh)

Class: Protein modification

Member: Pup--protein ligase, gene pafA (MT2158), UniProt P9WNU6, EC 6.3.1.19
  ATP + [prokaryotic ubiquitin-like protein]-L-glutamate + [protein]-L-lysine = ADP + phosphate + N(6)-([prokaryotic ubiquitin-like protein]-gamma-L-glutamyl)-[protein]-L-lysine.
  Function: Catalyzes the covalent attachment of the prokaryotic ubiquitin-like protein modifier Pup to the proteasomal substrate proteins, thereby targeting them for proteasomal degradation. This tagging system is termed pupylation. The ligation reaction involves the side-chain carboxylate of the C-terminal glutamate of Pup and the side-chain amino group of a substrate lysine. PafA is required to confer resistance against the lethal effects of reactive nitrogen intermediates (RNI), antimicrobial molecules produced by activated macrophages and other cell types.
